MSI2: innate immunity interactions
Curated in InnateDB. Organism: Homo sapiens.

BMI1 physically associates with MSI2 (physical association). coimmunoprecipitation, epithelial cell, prostate gland, PMID 24457600
RNF2 (RING1B) physically associates with MSI2 (physical association). coimmunoprecipitation, epithelial cell, prostate gland, PMID 24457600
SUZ12 physically associates with MSI2 (physical association). anti bait coimmunoprecipitation, epithelial cell, prostate gland, PMID 24457600